GPLD1, glycosylphosphatidylinositol specific phospholipase D1 (Homo sapiens)
============================================================

Lipid-related gene in the LIPID MAPS Proteome Database (LMP001412). Gene ID 2822. UniProt P80108.

Synonyms: GPIPLD; GPIPLDM; PIGPLD; PIGPLD1; PLD
Alternate names: phosphatidylinositol-glycan-specific phospholipase D; GPI-PLD; PI-G PLD; GPI-specific phospholipase D; glycoprotein phospholipase D; glycosylphosphatidylinositol specific phospholipase D1, isoform 2
Map Location: 6p22.1
EC Number: 3.1.4.50
Summary: Many proteins are tethered to the extracellular face of eukaryotic plasma membranes by a glycosylphosphatidylinositol (GPI) anchor. The GPI-anchor is a glycolipid found on many blood cells. The protein encoded by this gene is a GPI degrading enzyme. Glycosylphosphatidylinositol specific phospholipase D1 hydrolyzes the inositol phosphate linkage in proteins anchored by phosphatidylinositol glycans, thereby releasing the attached protein from the plasma membrane. [provided by RefSeq, Jul 2008]
Catalytic Activity: 6-(alpha-D-glucosaminyl)-1-phosphatidyl-1D- myo-inositol + H(2)O = 6-(alpha-D-glucosaminyl)-1D-myo-inositol + phosphatidate.
Function: This protein hydrolyzes the inositol phosphate linkage in proteins anchored by phosphatidylinositol glycans (GPI-anchor) thus releasing these proteins from the membrane.
Similarity: Belongs to the GPLD1 family.
Similarity: Contains 7 FG-GAP repeats.
Subcellular Location: Secreted.
Subunit: Monomer.
KEGG pathways: Glycosylphosphatidylinositol(GPI)-anchor biosynthesis
GO function: glycosylphosphatidylinositol phospholipase D activity (IDA); phospholipase D activity (IDA); sodium channel regulator activity (ISS)
GO process: cell migration involved in sprouting angiogenesis (IMP); cellular response to calcium ion (IDA); cellular response to cholesterol (IMP); cellular response to drug (IDA); cellular response to insulin stimulus (IDA); cellular response to pH (IDA); cellular response to triglyceride (IMP); chondrocyte differentiation (ISS); complement receptor mediated signaling pathway (IDA); GPI anchor release (IDA); hematopoietic stem cell migration (TAS); hematopoietic stem cell migration to bone marrow (TAS); insulin receptor signaling pathway (IDA); negative regulation of cell proliferation (IDA); negative regulation of triglyceride catabolic process (ISS); ossification (ISS); phosphatidylcholine metabolic process (ISS); positive regulation of alkaline phosphatase activity (ISS); positive regulation of apoptotic process (IDA); positive regulation of cytolysis (IDA); positive regulation of endothelial cell migration (IMP); positive regulation of glucose metabolic process (ISS); positive regulation of high-density lipoprotein particle clearance (ISS); positive regulation of insulin secretion involved in cellular response to glucose stimulus (ISS); positive regulation of membrane protein ectodomain proteolysis (IDA); positive regulation of secretion (ISS); positive regulation of triglyceride biosynthetic process (ISS); regulation of cellular response to insulin stimulus (IDA); response to glucose (IDA); transepithelial transport (ISS)
GO component: cytoplasm (IDA); extracellular space (IDA); extracellular vesicular exosome (IDA); intracellular (IDA); intracellular membrane-bounded organelle (IDA); lysosomal membrane (IDA); proteinaceous extracellular matrix (ISS)
Domains: FG-GAP repeat; Glycoprotein phospholipase D; Integrin alpha beta-propellor; Phospholipase C/D